MNXR201767: methoxylated aromatic compound--corrinoid protein Co-methyltransferase

Reaction: Co(I)-[methoxylated-aromatic-compound-specific corrinoid protein] + 2-methoxybenzoate = methyl-Co(III)-[methoxylated-aromatic-compound-specific corrinoid protein] + salicylate
Not balanced or not checked.
Compounds:
- Co(I)-[methoxylated-aromatic-compound-specific corrinoid protein] (MNXM1563373; rheaG:18101)
- 2-methoxybenzoate (MNXM65180; chebi:59128), C8H7O3, charge -1, SMILES COC1=CC=CC=C1C(=O)[O-]
- methyl-Co(III)-[methoxylated-aromatic-compound-specific corrinoid protein] (MNXM1563374; rheaG:18102)
- salicylate (MNXM730078; chebi:30762), C7H5O3, charge -1, SMILES O=C([O-])C1=C(O)C=CC=C1
EC numbers: 2.1.1.382 (methoxylated aromatic compound--corrinoid protein Co-methyltransferase)

The same reaction in each source database:
- Rhea 72619: 2-methoxybenzoate + Co(I)-[methoxylated-aromatic-compound-specific corrinoid protein] + H(+) = methyl-Co(III)-[methoxylated-aromatic-compound-specific corrinoid protein] + salicylate
